Automatic matches of the figure's words to Homo sapiens gene names (unchecked): LORICRIN, LGR6, PHLDA1

Caption: Nail organ markers and the requirement of the bone morphogenetic protein (BMP) signaling in proper nail development and differentiation. (A) Multi-layered skin epidermis expresses loricrin and soft keratins K1, K5, K14. The NPF region, rich in soft keratins K5, K14, K15 and K19, comprises slow-cycling LRC+ nail proximal fold stem cells (NPFSCs), proximally surrounded by the Lgr5 positive cells (in light blue). During normal homeostasis, the NPFSCs contribute long term to peri-nail epidermis (yellow arrow) but can also deliver the progeny to the nail matrix and differentiate into AE13-positive nail plate (NP) (orange and red arrows). The following intermediate zone (IZ) contains an intermediate gradient between slow- (Ki67-) to fast-cycling (Ki67+) cells, which reinforce the Lgr6-positive proximal matrix. Atop lies the keratogenous zone (KZ), devoid of the soft keratins. The distal matrix is an area of Wntless expression and thus the Wnt signaling pathway activation. This region’s activity was not yet determined in a mouse model deprived of the BMP signaling pathway. (B) The nail structures of the Bmpr1a-deficient mice manifested with an absence of the KZ and the hard NP structure, observed as a loss of the AE13 marker. Instead, the nail mini-organ was covered with a granular layer of extended skin epidermis, which expressed epidermal markers: loricrin and K1. Moreover, a significant reduction in matrix volume was observed and the hyperplasia of the NB.
Paper: The Potential of Nail Mini-Organ Stem Cells in Skin, Nail and Digit Tips Regeneration. Anna Pulawska-Czub, et al. Int J Mol Sci. 2021 Mar;22(6):2864. PMC7998429, F3
Pathway figure: Nail organ markers and the requirement of the bone morphogenetic protein (BMP) signaling in proper nail development and differentiation
